# CD74
Organism: Homo sapiens
Protein name: HLA class II histocompatibility antigen gamma chain

Ligands in cell-cell communication lists:
1. APP (Amyloid-beta precursor protein): listed by CellChatDB (via LIANA), CellChatDB v2, CellPhoneDB (via LIANA), CellPhoneDB v5, CellTalkDB, Cellinker (via LIANA), ConnectomeDB2025, EMBRACE (via LIANA), ICELLNET v2, LIANA consensus, LRdb, NicheNet v2, OmniPath ligrecextra, Ramilowski 2015, connectomeDB2020, iTALK; APP signalling; cell-cell contact; Signaling by Amyloid-beta precursor protein; ligand-receptor; plasma membrane; secreted ligand; literature supported; PMID 19849849, 39351084, 21832049
2. MIF (Macrophage migration inhibitory factor): listed by CellPhoneDB (via LIANA), CellTalkDB, ConnectomeDB2025, ICELLNET (via LIANA), ICELLNET v2, Kirouac 2010 (via LIANA), NicheNet v1, NicheNet v2, OmniPath ligrecextra, Qiao 2014, connectomeDB2020; Cytokine; secreted ligand; predicted; stimulation; PMID 12782713, 30682543, 27573366, 26039541
3. COPA (Coatomer subunit alpha): listed by CellPhoneDB (via LIANA), LIANA consensus, NicheNet v2
4. HLA-DMA (HLA class II histocompatibility antigen, DM alpha chain): listed by NicheNet v2
5. HLA-DMB (HLA class II histocompatibility antigen, DM beta chain): listed by NicheNet v2
6. TIMP1 (Metalloproteinase inhibitor 1): listed by ConnectomeDB2025; PMID 34391782
7. macrophage migration inhibitory factor (MIF / glycosylation-inhibiting factor): listed by Kirouac 2010